bisphenol B
Rattus norvegicus, Comparative Toxicogenomics Database, MeSH C492482

Bisphenol B results in increased expression of protein:
- Akr1c14, Ccnb1, Cdk1, Cdk2, Cdk4, Fshr, Hsd11b1, Lhcgr, Pcna, Pdgfa, Scarb1, Sox9, Srd5a1, Star (PMID 33940105)

Bisphenol B results in increased expression of mRNA:
- Ccnb1, Cdk2, Cdk4, Fshr, Pcna, Pdgfa, Sox9, Srd5a1 (PMID 33940105)
- Dio1 (PMID 28167136)
- Oga (PMID 31332466)

Bisphenol B results in decreased expression of mRNA:
- Akr1c14, Amh, Cyp11a1, Cyp17a1, Hsd17b3, Nr5a1 (PMID 33940105)
- Dio2, Thra, Thrb (PMID 28167136)

Bisphenol B results in decreased expression of protein:
- Amh, Cyp11a1, Hsd3b1 (PMID 33940105)
- Fshb, Lhb (PMID 31424294)

Bisphenol B results in increased phosphorylation of protein:
- Akt1, Akt2, Mapk1, Mapk3 (PMID 33940105)

Bisphenol B results in increased acetylation of protein:
- Akt1, Creb1 (PMID 31332466)

Bisphenol B results in decreased activity of protein:
- Cat (PMID 29940534)
- Hsd11b2 (PMID 36871355)

Bisphenol B results in increased activity of protein:
- Esr1 (PMID 11750080)

Interactions in context:
- [bisphenol F co-treated with bisphenol S co-treated with bisphenol B] promotes the reaction [NG-Nitroarginine Methyl Ester results in increased activity of ACHE protein] (PMID 39577800)
- [bisphenol F co-treated with bisphenol S co-treated with bisphenol B] results in increased activity of ACHE protein (PMID 39577800)
- NG-Nitroarginine Methyl Ester promotes the reaction [[bisphenol F co-treated with bisphenol S co-treated with bisphenol B] results in increased activity of ACHE protein] (PMID 39577800)
- thymoquinone inhibits the reaction [[bisphenol F co-treated with bisphenol S co-treated with bisphenol B] promotes the reaction [NG-Nitroarginine Methyl Ester results in increased activity of ACHE protein]] (PMID 39577800)
- thymoquinone inhibits the reaction [[bisphenol F co-treated with bisphenol S co-treated with bisphenol B] results in increased activity of ACHE protein] (PMID 39577800)
- thymoquinone inhibits the reaction [NG-Nitroarginine Methyl Ester promotes the reaction [[bisphenol F co-treated with bisphenol S co-treated with bisphenol B] results in increased activity of ACHE protein]] (PMID 39577800)
- [bisphenol F co-treated with bisphenol S co-treated with bisphenol B co-treated with NG-Nitroarginine Methyl Ester] results in increased activity of ADA protein (PMID 39577800)
- [bisphenol F co-treated with bisphenol S co-treated with bisphenol B] promotes the reaction [NG-Nitroarginine Methyl Ester results in increased activity of ADA protein] (PMID 39577800)
- [bisphenol F co-treated with bisphenol S co-treated with bisphenol B] results in increased activity of ADA protein (PMID 39577800)
- thymoquinone inhibits the reaction [[bisphenol F co-treated with bisphenol S co-treated with bisphenol B co-treated with NG-Nitroarginine Methyl Ester] results in increased activity of ADA protein] (PMID 39577800)
- thymoquinone inhibits the reaction [[bisphenol F co-treated with bisphenol S co-treated with bisphenol B] promotes the reaction [NG-Nitroarginine Methyl Ester results in increased activity of ADA protein]] (PMID 39577800)
- thymoquinone inhibits the reaction [[bisphenol F co-treated with bisphenol S co-treated with bisphenol B] results in increased activity of ADA protein] (PMID 39577800)
- [bisphenol B co-treated with bisphenol F co-treated with bisphenol S co-treated with NG-Nitroarginine Methyl Ester] results in decreased expression of BCL2 mRNA (PMID 39577800)
- [bisphenol B co-treated with bisphenol F co-treated with bisphenol S] results in decreased expression of BCL2 mRNA (PMID 39577800)
- thymoquinone inhibits the reaction [[bisphenol B co-treated with bisphenol F co-treated with bisphenol S co-treated with NG-Nitroarginine Methyl Ester] results in decreased expression of BCL2 mRNA] (PMID 39577800)
- thymoquinone inhibits the reaction [[bisphenol B co-treated with bisphenol F co-treated with bisphenol S] results in decreased expression of BCL2 mRNA] (PMID 39577800)
- [bisphenol F co-treated with bisphenol S co-treated with bisphenol B co-treated with NG-Nitroarginine Methyl Ester] results in increased activity of MAOA protein (PMID 39577800)
- [bisphenol F co-treated with bisphenol S co-treated with bisphenol B] results in increased activity of MAOA protein (PMID 39577800)
- thymoquinone inhibits the reaction [[bisphenol F co-treated with bisphenol S co-treated with bisphenol B] results in increased activity of MAOA protein] (PMID 39577800)
- bisphenol B results in increased expression of and results in decreased activity of OGA protein (PMID 31332466)
- [bisphenol B co-treated with bisphenol F co-treated with bisphenol S] results in increased expression of RELA mRNA (PMID 39577800)
- NG-Nitroarginine Methyl Ester promotes the reaction [[bisphenol B co-treated with bisphenol F co-treated with bisphenol S] results in increased expression of RELA mRNA] (PMID 39577800)
- thymoquinone inhibits the reaction [[bisphenol B co-treated with bisphenol F co-treated with bisphenol S] results in increased expression of RELA mRNA] (PMID 39577800)
- thymoquinone inhibits the reaction [NG-Nitroarginine Methyl Ester promotes the reaction [[bisphenol B co-treated with bisphenol F co-treated with bisphenol S] results in increased expression of RELA mRNA]] (PMID 39577800)
- [bisphenol B co-treated with bisphenol F co-treated with bisphenol S co-treated with NG-Nitroarginine Methyl Ester] results in increased expression of TP53 mRNA (PMID 39577800)
- [bisphenol B co-treated with bisphenol F co-treated with bisphenol S] results in increased expression of TP53 mRNA (PMID 39577800)
- thymoquinone inhibits the reaction [[bisphenol B co-treated with bisphenol F co-treated with bisphenol S co-treated with NG-Nitroarginine Methyl Ester] results in increased expression of TP53 mRNA] (PMID 39577800)
- thymoquinone inhibits the reaction [[bisphenol B co-treated with bisphenol F co-treated with bisphenol S] results in increased expression of TP53 mRNA] (PMID 39577800)

Effects on cell and tissue processes:
- [bisphenol F co-treated with bisphenol S co-treated with bisphenol B co-treated with NG-Nitroarginine Methyl Ester] results in increased adenosine deaminase activity, in Corpus Striatum (PMID 39577800)
- [[bisphenol F co-treated with bisphenol S co-treated with bisphenol B co-treated with NG-Nitroarginine Methyl Ester] results in increased adenosine deaminase activity] which results in increased activity of ADA protein, in Corpus Striatum (PMID 39577800)
- [bisphenol F co-treated with bisphenol S co-treated with bisphenol B] promotes the reaction [NG-Nitroarginine Methyl Ester results in increased adenosine deaminase activity], in Corpus Striatum (PMID 39577800)
- [bisphenol F co-treated with bisphenol S co-treated with bisphenol B] promotes the reaction [[NG-Nitroarginine Methyl Ester results in increased adenosine deaminase activity] which results in increased activity of ADA protein], in Corpus Striatum (PMID 39577800)
- [bisphenol F co-treated with bisphenol S co-treated with bisphenol B] results in increased adenosine deaminase activity, in Corpus Striatum (PMID 39577800)
- [[bisphenol F co-treated with bisphenol S co-treated with bisphenol B] results in increased adenosine deaminase activity] which results in increased activity of ADA protein, in Corpus Striatum (PMID 39577800)
- thymoquinone inhibits the reaction [[[bisphenol F co-treated with bisphenol S co-treated with bisphenol B co-treated with NG-Nitroarginine Methyl Ester] results in increased adenosine deaminase activity] which results in increased activity of ADA protein], in Corpus Striatum (PMID 39577800)
- thymoquinone inhibits the reaction [[bisphenol F co-treated with bisphenol S co-treated with bisphenol B] promotes the reaction [[NG-Nitroarginine Methyl Ester results in increased adenosine deaminase activity] which results in increased activity of ADA protein]], in Corpus Striatum (PMID 39577800)
- thymoquinone inhibits the reaction [[[bisphenol F co-treated with bisphenol S co-treated with bisphenol B] results in increased adenosine deaminase activity] which results in increased activity of ADA protein], in Corpus Striatum (PMID 39577800)
- bisphenol B results in increased antral ovarian follicle growth, in Ovary (PMID 31424294)
- [bisphenol B co-treated with bisphenol F co-treated with bisphenol S co-treated with NG-Nitroarginine Methyl Ester] results in increased apoptotic process, in Corpus Striatum (PMID 39577800)
- [[bisphenol B co-treated with bisphenol F co-treated with bisphenol S co-treated with NG-Nitroarginine Methyl Ester] results in increased apoptotic process] which results in increased expression of TP53 protein, in Corpus Striatum (PMID 39577800)
- [bisphenol B co-treated with bisphenol F co-treated with bisphenol S] results in increased apoptotic process, in Corpus Striatum (PMID 39577800)
- [[bisphenol B co-treated with bisphenol F co-treated with bisphenol S] results in increased apoptotic process] which results in increased expression of TP53 protein, in Corpus Striatum (PMID 39577800)
- thymoquinone inhibits the reaction [[[bisphenol B co-treated with bisphenol F co-treated with bisphenol S co-treated with NG-Nitroarginine Methyl Ester] results in increased apoptotic process] which results in increased expression of TP53 protein], in Corpus Striatum (PMID 39577800)
- thymoquinone inhibits the reaction [[[bisphenol B co-treated with bisphenol F co-treated with bisphenol S] results in increased apoptotic process] which results in increased expression of TP53 protein], in Corpus Striatum (PMID 39577800)
- [bisphenol B co-treated with bisphenol F co-treated with bisphenol S] promotes the reaction [NG-Nitroarginine Methyl Ester results in increased astrocyte activation], in Corpus Striatum (PMID 39577800)
- [[bisphenol B co-treated with bisphenol F co-treated with bisphenol S] promotes the reaction [NG-Nitroarginine Methyl Ester results in increased astrocyte activation]] which results in increased expression of GFAP protein, in Corpus Striatum (PMID 39577800)
- [bisphenol B co-treated with bisphenol F co-treated with bisphenol S] results in increased astrocyte activation, in Corpus Striatum (PMID 39577800)
- [[bisphenol B co-treated with bisphenol F co-treated with bisphenol S] results in increased astrocyte activation] which results in increased expression of GFAP protein, in Corpus Striatum (PMID 39577800)
- thymoquinone inhibits the reaction [[[bisphenol B co-treated with bisphenol F co-treated with bisphenol S] promotes the reaction [NG-Nitroarginine Methyl Ester results in increased astrocyte activation]] which results in increased expression of GFAP protein], in Corpus Striatum (PMID 39577800)
- thymoquinone inhibits the reaction [[[bisphenol B co-treated with bisphenol F co-treated with bisphenol S] results in increased astrocyte activation] which results in increased expression of GFAP protein], in Corpus Striatum (PMID 39577800)
- bisphenol B affects cell cycle process, in Leydig Cells, Cells, Cultured (PMID 33940105)
- [bisphenol B co-treated with bisphenol F co-treated with bisphenol S co-treated with NG-Nitroarginine Methyl Ester] results in decreased cell population proliferation, in Corpus Striatum (PMID 39577800)
- [[bisphenol B co-treated with bisphenol F co-treated with bisphenol S co-treated with NG-Nitroarginine Methyl Ester] results in decreased cell population proliferation] which results in decreased expression of MKI67 protein, in Corpus Striatum (PMID 39577800)
- [bisphenol B co-treated with bisphenol F co-treated with bisphenol S] results in decreased cell population proliferation, in Corpus Striatum (PMID 39577800)
- [[bisphenol B co-treated with bisphenol F co-treated with bisphenol S] results in decreased cell population proliferation] which results in decreased expression of MKI67 protein, in Corpus Striatum (PMID 39577800)
- thymoquinone inhibits the reaction [[[bisphenol B co-treated with bisphenol F co-treated with bisphenol S co-treated with NG-Nitroarginine Methyl Ester] results in decreased cell population proliferation] which results in decreased expression of MKI67 protein], in Corpus Striatum (PMID 39577800)
- thymoquinone inhibits the reaction [[[bisphenol B co-treated with bisphenol F co-treated with bisphenol S] results in decreased cell population proliferation] which results in decreased expression of MKI67 protein], in Corpus Striatum (PMID 39577800)
- [bisphenol F co-treated with bisphenol S co-treated with bisphenol B] promotes the reaction [NG-Nitroarginine Methyl Ester results in increased cyclic-nucleotide phosphodiesterase activity], in Corpus Striatum (PMID 39577800)
- [bisphenol F co-treated with bisphenol S co-treated with bisphenol B] results in increased cyclic-nucleotide phosphodiesterase activity, in Corpus Striatum (PMID 39577800)
- NG-Nitroarginine Methyl Ester promotes the reaction [[bisphenol F co-treated with bisphenol S co-treated with bisphenol B] results in increased cyclic-nucleotide phosphodiesterase activity], in Corpus Striatum (PMID 39577800)
- thymoquinone inhibits the reaction [[bisphenol F co-treated with bisphenol S co-treated with bisphenol B] promotes the reaction [NG-Nitroarginine Methyl Ester results in increased cyclic-nucleotide phosphodiesterase activity]], in Corpus Striatum (PMID 39577800)
- thymoquinone inhibits the reaction [[bisphenol F co-treated with bisphenol S co-treated with bisphenol B] results in increased cyclic-nucleotide phosphodiesterase activity], in Corpus Striatum (PMID 39577800)
- thymoquinone inhibits the reaction [NG-Nitroarginine Methyl Ester promotes the reaction [[bisphenol F co-treated with bisphenol S co-treated with bisphenol B] results in increased cyclic-nucleotide phosphodiesterase activity]], in Corpus Striatum (PMID 39577800)
- bisphenol B results in increased lipid catabolic process, in Ovary (PMID 31424294)
- [bisphenol B results in increased lipid catabolic process] which results in increased abundance of Thiobarbituric Acid Reactive Substances, in Ovary (PMID 31424294)
- bisphenol B results in increased lipid oxidation, in Testis (PMID 29940534)
- [bisphenol B results in increased lipid oxidation] which results in increased abundance of Thiobarbituric Acid Reactive Substances, in Testis (PMID 29940534)
- [bisphenol F co-treated with bisphenol S co-treated with bisphenol B] promotes the reaction [[NG-Nitroarginine Methyl Ester results in increased lipid oxidation] which results in increased abundance of Malondialdehyde], in Corpus Striatum (PMID 39577800)
- [bisphenol F co-treated with bisphenol S co-treated with bisphenol B] results in increased lipid oxidation, in Corpus Striatum (PMID 39577800)
- [[bisphenol F co-treated with bisphenol S co-treated with bisphenol B] results in increased lipid oxidation] which results in increased abundance of Malondialdehyde, in Corpus Striatum (PMID 39577800)
- NG-Nitroarginine Methyl Ester promotes the reaction [[bisphenol F co-treated with bisphenol S co-treated with bisphenol B] results in increased lipid oxidation], in Corpus Striatum (PMID 39577800)
- NG-Nitroarginine Methyl Ester promotes the reaction [[[bisphenol F co-treated with bisphenol S co-treated with bisphenol B] results in increased lipid oxidation] which results in increased abundance of Malondialdehyde], in Corpus Striatum (PMID 39577800)
- thymoquinone inhibits the reaction [[bisphenol F co-treated with bisphenol S co-treated with bisphenol B] promotes the reaction [[NG-Nitroarginine Methyl Ester results in increased lipid oxidation] which results in increased abundance of Malondialdehyde]], in Corpus Striatum (PMID 39577800)
- thymoquinone inhibits the reaction [[[bisphenol F co-treated with bisphenol S co-treated with bisphenol B] results in increased lipid oxidation] which results in increased abundance of Malondialdehyde], in Corpus Striatum (PMID 39577800)
- thymoquinone inhibits the reaction [NG-Nitroarginine Methyl Ester promotes the reaction [[[bisphenol F co-treated with bisphenol S co-treated with bisphenol B] results in increased lipid oxidation] which results in increased abundance of Malondialdehyde]], in Corpus Striatum (PMID 39577800)
- [bisphenol F co-treated with bisphenol S co-treated with bisphenol B co-treated with NG-Nitroarginine Methyl Ester] results in increased monoamine oxidase activity, in Corpus Striatum (PMID 39577800)
- [[bisphenol F co-treated with bisphenol S co-treated with bisphenol B co-treated with NG-Nitroarginine Methyl Ester] results in increased monoamine oxidase activity] which results in increased activity of MAOA protein, in Corpus Striatum (PMID 39577800)
- [bisphenol F co-treated with bisphenol S co-treated with bisphenol B] results in increased monoamine oxidase activity, in Corpus Striatum (PMID 39577800)
- [[bisphenol F co-treated with bisphenol S co-treated with bisphenol B] results in increased monoamine oxidase activity] which results in increased activity of MAOA protein, in Corpus Striatum (PMID 39577800)
- thymoquinone inhibits the reaction [[[bisphenol F co-treated with bisphenol S co-treated with bisphenol B co-treated with NG-Nitroarginine Methyl Ester] results in increased monoamine oxidase activity] which results in increased activity of MAOA protein], in Corpus Striatum (PMID 39577800)
- thymoquinone inhibits the reaction [[[bisphenol F co-treated with bisphenol S co-treated with bisphenol B] results in increased monoamine oxidase activity] which results in increased activity of MAOA protein], in Corpus Striatum (PMID 39577800)
- bisphenol B results in increased negative regulation of peroxidase activity, in Testis (PMID 29940534)
- bisphenol B results in increased negative regulation of testosterone biosynthetic process, in Testis (PMID 29940534)
- bisphenol B results in increased negative regulation of testosterone secretion, in Plasma (PMID 29940534)
- [bisphenol B co-treated with bisphenol F co-treated with bisphenol S co-treated with NG-Nitroarginine Methyl Ester] results in decreased neuron differentiation, in Corpus Striatum (PMID 39577800)
- [[bisphenol B co-treated with bisphenol F co-treated with bisphenol S co-treated with NG-Nitroarginine Methyl Ester] results in decreased neuron differentiation] which results in decreased expression of RBFOX3 protein, in Corpus Striatum (PMID 39577800)
- [bisphenol B co-treated with bisphenol F co-treated with bisphenol S] results in decreased neuron differentiation, in Corpus Striatum (PMID 39577800)
- [[bisphenol B co-treated with bisphenol F co-treated with bisphenol S] results in decreased neuron differentiation] which results in decreased expression of RBFOX3 protein, in Corpus Striatum (PMID 39577800)
- thymoquinone inhibits the reaction [[[bisphenol B co-treated with bisphenol F co-treated with bisphenol S co-treated with NG-Nitroarginine Methyl Ester] results in decreased neuron differentiation] which results in decreased expression of RBFOX3 protein], in Corpus Striatum (PMID 39577800)
- thymoquinone inhibits the reaction [[[bisphenol B co-treated with bisphenol F co-treated with bisphenol S] results in decreased neuron differentiation] which results in decreased expression of RBFOX3 protein], in Corpus Striatum (PMID 39577800)
- [bisphenol F co-treated with bisphenol S co-treated with bisphenol B] affects nitric oxide metabolic process, in Corpus Striatum (PMID 39577800)
- [[bisphenol F co-treated with bisphenol S co-treated with bisphenol B] affects nitric oxide metabolic process] which results in decreased abundance of Nitric Oxide, in Corpus Striatum (PMID 39577800)
- [bisphenol F co-treated with bisphenol S co-treated with bisphenol B co-treated with NG-Nitroarginine Methyl Ester] affects nitric oxide metabolic process, in Corpus Striatum (PMID 39577800)
- [[bisphenol F co-treated with bisphenol S co-treated with bisphenol B co-treated with NG-Nitroarginine Methyl Ester] affects nitric oxide metabolic process] which results in decreased abundance of Nitric Oxide, in Corpus Striatum (PMID 39577800)
- thymoquinone inhibits the reaction [[[bisphenol F co-treated with bisphenol S co-treated with bisphenol B] affects nitric oxide metabolic process] which results in decreased abundance of Nitric Oxide], in Corpus Striatum (PMID 39577800)
- thymoquinone inhibits the reaction [[[bisphenol F co-treated with bisphenol S co-treated with bisphenol B co-treated with NG-Nitroarginine Methyl Ester] affects nitric oxide metabolic process] which results in decreased abundance of Nitric Oxide], in Corpus Striatum (PMID 39577800)
- bisphenol B results in decreased ovarian follicle development, in Ovary, Corpus Luteum (PMID 31424294)
- bisphenol B promotes the reaction [Triiodothyronine results in increased positive regulation of cell population proliferation], in Pituitary Gland, Cell Line (PMID 30099086)
- bisphenol B results in increased positive regulation of cell population proliferation, in Pituitary Gland, Cell Line (PMID 30099086)
- bisphenol B results in increased positive regulation of reactive oxygen species biosynthetic process, in Testis (PMID 29940534)
- bisphenol B results in decreased progesterone biosynthetic process, in Plasma (PMID 31424294)
- [bisphenol B co-treated with bisphenol F co-treated with bisphenol S] affects psychomotor behavior (PMID 39577800)
- [bisphenol B co-treated with bisphenol F co-treated with bisphenol S co-treated with NG-Nitroarginine Methyl Ester] affects psychomotor behavior (PMID 39577800)
- thymoquinone affects the reaction [[bisphenol B co-treated with bisphenol F co-treated with bisphenol S] affects psychomotor behavior] (PMID 39577800)
- thymoquinone affects the reaction [[bisphenol B co-treated with bisphenol F co-treated with bisphenol S co-treated with NG-Nitroarginine Methyl Ester] affects psychomotor behavior] (PMID 39577800)
- bisphenol B results in increased reactive oxygen species biosynthetic process, in Ovary (PMID 31424294)
- bisphenol B results in decreased spermatogenesis, in Testis (PMID 29940534)
- bisphenol B results in decreased superoxide dismutase activity, in Ovary (PMID 31424294)
- bisphenol B affects testosterone biosynthetic process, in Serum (PMID 33940105)
- [bisphenol B affects testosterone biosynthetic process] which results in decreased abundance of Testosterone, in Serum (PMID 33940105)
- bisphenol B results in increased testosterone biosynthetic process, in Plasma (PMID 31424294)
- bisphenol B results in decreased testosterone dehydrogenase [NAD(P)] activity, in Placenta, Microsomes (PMID 39313105)
